A KEGG module

[Reaction steps]
Step 1: L-Glutamate => L-Glutamyl-tRNA(Glu). tRNA(Glu) + L-Glutamate + ATP <=> L-Glutamyl-tRNA(Glu) + Diphosphate + AMP (R05578, EC 6.1.1.17, 6.1.1.24); catalysed by glutamyl-tRNA synthetase (EARS, gltX, K01885). Genes: human EARS2; budding yeast GUS1, MSE1; Arabidopsis AT5G26710, ERS; E. coli gltX.
Step 2: L-Glutamyl-tRNA(Glu) => (S)-4-Amino-5-oxopentanoate. L-Glutamyl-tRNA(Glu) + NADPH + H+ <=> (S)-4-Amino-5-oxopentanoate + tRNA(Glu) + NADP+ (R04109, EC 1.2.1.70); catalysed by glutamyl-tRNA reductase (hemA, K02492). Genes: Arabidopsis HEMA2, HEMA1, HEMA3; E. coli hemA.
Step 3: (S)-4-Amino-5-oxopentanoate => 5-Aminolevulinate. 5-Aminolevulinate <=> (S)-4-Amino-5-oxopentanoate (R02272, EC 5.4.3.8); catalysed by glutamate-1-semialdehyde 2,1-aminomutase (hemL, K01845). Genes: Arabidopsis GSA2, GSA1; E. coli hemL.
Step 4: 5-Aminolevulinate => Porphobilinogen. 2 5-Aminolevulinate <=> Porphobilinogen + 2 H2O (R00036, EC 4.2.1.24); catalysed by porphobilinogen synthase (hemB, ALAD, K01698). Genes: human ALAD; budding yeast HEM2; Arabidopsis hemb2, HEMB1; E. coli hemB.
Step 5: Porphobilinogen => Hydroxymethylbilane. 4 Porphobilinogen + H2O <=> Hydroxymethylbilane + 4 Ammonia (R00084, EC 2.5.1.61); catalysed by hydroxymethylbilane synthase (hemC, HMBS, K01749). Genes: human HMBS; budding yeast HEM3; Arabidopsis HEMC; E. coli hemC.
Step 6: Hydroxymethylbilane => Uroporphyrinogen III. Hydroxymethylbilane <=> Uroporphyrinogen III + H2O (R03165, EC 4.2.1.75); catalysed by uroporphyrinogen-III synthase (hemD, UROS, K01719), uroporphyrinogen III methyltransferase / synthase (cobA-hemD, K13542), uroporphyrinogen III methyltransferase / synthase (hemDX, K13543). Genes: human UROS; budding yeast HEM4; Arabidopsis HEMD; E. coli hemD.
Step 7: Uroporphyrinogen III => Coproporphyrinogen III. Uroporphyrinogen III <=> Coproporphyrinogen III + 4 CO2 (R03197, EC 4.1.1.37); catalysed by uroporphyrinogen decarboxylase (hemE, UROD, K01599). Genes: human UROD; budding yeast HEM12; Arabidopsis HEME2, HEME1; E. coli hemE.
Step 8: Coproporphyrinogen III => Protoporphyrinogen IX. Coproporphyrinogen III + Oxygen <=> Protoporphyrinogen IX + 2 CO2 + 2 H2O (R03220, EC 1.3.3.3); catalysed by coproporphyrinogen III oxidase (CPOX, hemF, K00228). Genes: human CPOX; budding yeast HEM13; Arabidopsis LIN2, hemf2; E. coli hemF. Alternatively: Coproporphyrinogen III + 2 S-Adenosyl-L-methionine <=> Protoporphyrinogen IX + 2 CO2 + 2 L-Methionine + 2 5'-Deoxyadenosine (R06895, EC 1.3.98.3); catalysed by oxygen-independent coproporphyrinogen III oxidase (hemN, hemZ, K02495). Genes: E. coli hemN.
Step 9: Protoporphyrinogen IX => Protoporphyrin. Protoporphyrinogen IX + 3 Oxygen <=> Protoporphyrin + 3 Hydrogen peroxide (R03222, EC 1.3.3.4); catalysed by protoporphyrinogen/coproporphyrinogen III oxidase (PPOX, hemY, K00231). Genes: human PPOX; budding yeast HEM14; Arabidopsis PPOX, HEMG2. Alternatively: Protoporphyrinogen IX + 3 Quinone <=> Protoporphyrin + 3 Hydroquinone (R09489, EC 1.3.5.3); catalysed by menaquinone-dependent protoporphyrinogen oxidase (hemG, K00230). Genes: E. coli hemG. Alternatively: Protoporphyrinogen IX + 3 Acceptor <=> Protoporphyrin + 3 Reduced acceptor (R12605, EC 1.3.99.-); catalysed by protoporphyrinogen IX oxidase (hemJ, K08973).
Step 10: Protoporphyrin => Heme. Protoporphyrin + Fe2+ <=> Heme + 2 H+ (R00310, EC 4.98.1.1); catalysed by protoporphyrin/coproporphyrin ferrochelatase (hemH, FECH, K01772). Genes: human FECH; budding yeast HEM15; Arabidopsis FC2, FC1; E. coli hemH.

[Required orthologs, block by block]
Step 1: glutamyl-tRNA synthetase (EARS, gltX, K01885)
Step 2: glutamyl-tRNA reductase (hemA, K02492)
Step 3: glutamate-1-semialdehyde 2,1-aminomutase (hemL, K01845)
Step 4: porphobilinogen synthase (hemB, ALAD, K01698)
Step 5: hydroxymethylbilane synthase (hemC, HMBS, K01749)
Step 6: uroporphyrinogen-III synthase (hemD, UROS, K01719) or uroporphyrinogen III methyltransferase / synthase (cobA-hemD, K13542) or uroporphyrinogen III methyltransferase / synthase (hemDX, K13543)
Step 7: uroporphyrinogen decarboxylase (hemE, UROD, K01599)
Step 8: coproporphyrinogen III oxidase (CPOX, hemF, K00228) or oxygen-independent coproporphyrinogen III oxidase (hemN, hemZ, K02495)
Step 9: menaquinone-dependent protoporphyrinogen oxidase (hemG, K00230) or protoporphyrinogen/coproporphyrinogen III oxidase (PPOX, hemY, K00231) or protoporphyrinogen IX oxidase (hemJ, K08973)
Step 10: protoporphyrin/coproporphyrin ferrochelatase (hemH, FECH, K01772)

[Logical definition]
K01885 K02492 K01845 K01698 K01749 (K01719,K13542,K13543) K01599 (K00228,K02495) (K00230,K00231,K08973) K01772

[Organisms with the complete set]
* 3845 genomes: Bacteria 3671, Plants 170, Protists 4
* Including Arabidopsis thaliana (thale cress), Escherichia coli K-12 MG1655

The module described above: Heme biosynthesis, plants and bacteria, glutamate => heme
KEGG module M00121
Class: Pathway modules > Metabolism of cofactors and vitamins > Cofactor and vitamin metabolism

[Pathways]
* Porphyrin metabolism (map00860)
* Metabolic pathways (map01100)
* Biosynthesis of secondary metabolites (map01110)
* Biosynthesis of cofactors (map01240)

[References]
* Dailey HA et al. Prokaryotic Heme Biosynthesis: Multiple Pathways to a Common Essential Product. Microbiol Mol Biol Rev 81:e00048-16 (2017) doi:10.1128/MMBR.00048-16
* Bryant DA et al. Biosynthesis of the modified tetrapyrroles-the pigments of life. J Biol Chem 295:6888-6925 (2020) doi:10.1074/jbc.REV120.006194
